Oncometabolites in renal cancer: Warburg’s hypothesis re-examined
Oncometabolites in renal cancer: Warburg’s hypothesis re-examined. Cissy Yong, et al. Nat Rev Nephrol. ;16(3):156-172. PMC7030949, F1

The key pathways are as summarised. Glycolysis, a series of pathways involved in glucose catabolism to pyruvate yielding intermediates for entry into PPP, lactate fermentation (‘anaerobic glycolysis’), TCA cycle and lipid synthesis. In oncology, the ‘Warburg effect’ (aerobic glycolysis) describes the upregulation of glycolysis observed in many cancers even in the presence of oxygen. In ccRCC, upregulation of glycolysis correlates with poor prognostic outcomes in patient. Pentose Phosphate Pathway (PPP), is a branched pathway from glycolysis, provides reducing equivalents (NADPH) and precursors for nucleotide synthesis (building block of DNA/RNA). Upregulation of PPP correlates with aggressive ccRCC and poor prognostic outcomes in patient. The TCA cycle is a series of reactions that fully oxidise carbohydrates, lipids and proteins and generates reducing equivalents (NADH) for the electron transport chain to generate ATP. TCA cycle intermediates provides a source of precursors for lipids and amino acid biosynthesis. Anaplerosis is the process of replenishing the TCA cycle intermediates. Downregulation of TCA cycle genes correlates with aggressive ccRCC and poor prognostic outcomes in patients. Lipid Metabolism pathways, lipid synthesis is required for energy stores and synthesis of cell membrane components whereas lipid degradation (β-oxidation) is required for release of energy stores. Upregulation of fatty acid synthesis correlates with aggressive ccRCC and poor prognostic outcomes in patients. Glutamine-derived reductive carboxylation, glutamine is metabolised to α-ketoglutarate for entry into the TCA cycle in a reversed flow of the canonical TCA cycle (orange arrows), citrate can be extracted for lipid synthesis. This is an essential metabolic pathway that supports the growth of cancer cells with mitochondrial defects such as FH-deficient RCC. Oncometabolite production pathways, loss-of-function mutations in FH and SDH genes encoding the respective TCA cycle enzymes lead to an accumulation of fumarate and succinate. 2HG exists in two isoforms (D2HG/L2HG). D2HG is accumulated by gain-of-function neomorphic activity of IDH enzymes. L2HG is accumulated by promiscuous activity of MDH/LDH activity. Loss-of-function of the enzymes D-/L2HGDH which catalyse the oxidation of D-/L2HG to α-ketoglutarate also result in the accumulation of D2HG and L2HG respectively.Abbreviations: αKGDH- α-ketoglutarate dehydrogenase, ACO2 – aconitase, CoA – coenzyme A, ATP- adenosine triphosphate, ccRCC – clear cell RCC, D2HG – D-2-hydroxyglutarate, D2HGDH – D-2HG dehydrogenase, FBP1 – fructose-1,6-bisphosphatase 1, FASN - fatty acid synthesis, FH- fumarate hydratase, GDH – glutamate dehydrogenase, GLS – glutaminase, IDH- isocitrate dehydrogenase, L2HG – L-2-hydroxyglutarate, L2HGDH – L2HG dehydrogenase, LDH – lactate dehydrogenase, MDH- malate dehydrogenase, RCC- renal cell carcinoma, SDH- succinate dehydrogenase, TCA – tricarboxylic acidKey: Dashed arrows = multiple enzyme-catalysed reactions between these two metabolites, * = mutant form of enzyme, red crosses = loss-of-function
